HTP (cpd02817) in ModelSEED biochemistry

formula C11H19NO7PS, charge -3, mass 341.0; SMILES C[C@@H](OP(=O)([O-])[O-])[C@H](NC(=O)CCCCCCS)C(=O)[O-]; InChIKey JBJSVEVEEGOEBZ-SCZZXKLOSA-K

Synonyms: (2S,3R)-3-(phosphonatooxy)-2-[(7-sulfanylheptanoyl)amino]butanoate; 7-mercaptoheptanoyl threonine phosphate; CoB; Coenzyme B; H-S-CoB; HS-HTP; N-(7-Mercaptoheptanoyl)threonine 3-O-phosphate; N-(7-Mercaptoheptanoyl)threonine O3-phosphate

KEGG C04628; MetaCyc CPD-1281; ChEBI 58596; BiGG cob

Formed in:
- CoM-S-S-CoB + Dihydromethanophenazine <=> CoM + HTP + Methanophenazine (rxn03126, EC 1.8.98.1)
- ATP + 7-mercaptoheptanoylthreonine <=> ADP + H+ + HTP (rxn10475, EC 2.7.1.-)
- heterodisulfide [inside] + methanophenazine (reduced) [inside] <=> 2.22045e-16 H+ [inside] + 2.22045e-16 H+ [outside] + CoM [inside] + HTP [inside] + methanophenazine (oxidized) [inside] (rxn10557)
- 2 H+ + CoM-S-S-CoB <=> CoM + HTP (rxn15959, EC 1.8.98.1)
Consumed in:
- Methyl CoM + HTP <=> Methane + CoM-S-S-CoB (rxn03127, EC 2.8.4.1)
- Methyl CoM + HTP <=> Methane + heterodisulfide (rxn10569)
- Fumarate + CoM + HTP <=> Succinate + CoM-S-S-CoB (rxn40405, EC 1.3.4.1, 1.3.98.2)
- 2 H+ + CoM + HTP + 2 Reduced-ferredoxins <=> CoM-S-S-CoB + 2 H2 + 2 Oxidized-ferredoxins (rxn42401, EC 1.8.98.5)
- 2 H+ + CoM + HTP + 2 Oxidized-Factor-F420 + 2 Reduced-ferredoxins <=> CoM-S-S-CoB + 2 Oxidized-ferredoxins + 2 Reduced-Factor-F420 (rxn43076, EC 1.8.98.4)
- CoM + HTP + 2 Oxidized-ferredoxins <=> 2 H+ + CoM-S-S-CoB + 2 Reduced-ferredoxins (rxn43778, EC 1.8.7.3)
- 2 CO2 + CoM + HTP + 2 Reduced-ferredoxins <=> 2 Formate + CoM-S-S-CoB + 2 Oxidized-ferredoxins (rxn47799, EC 1.8.98.6)
- CoM + HTP + 2 oxidized [2Fe-2S]-[ferredoxin] <=> 2 H+ + CoM-S-S-CoB + 2 reduced [2Fe-2S]-[ferredoxin] (rxn53836)
- 4 H+ + CoM + HTP + 2 reduced [2Fe-2S]-[ferredoxin] + 2 oxidized coenzyme F420-(gamma-L-Glu)(n) <=> CoM-S-S-CoB + 2 oxidized [2Fe-2S]-[ferredoxin] + 2 reduced coenzyme F420-(gamma-L-Glu)(n) (rxn53959)
- 2 H+ + CoM + HTP + 2 reduced [2Fe-2S]-[ferredoxin] <=> CoM-S-S-CoB + 2 H2 + 2 oxidized [2Fe-2S]-[ferredoxin] (rxn53960)
- 2 CO2 + CoM + HTP + 2 reduced [2Fe-2S]-[ferredoxin] <=> 2 Formate + CoM-S-S-CoB + 2 oxidized [2Fe-2S]-[ferredoxin] (rxn53961)